Pathway: L-arabinose degradation via L-ribulose
Organism: Klebsiella variicola (strain 342) (Klebsiella pneumoniae)

Class: Carbohydrate degradation

Sub-pathway: D-xylulose 5-phosphate from L-arabinose (bacterial route)
Step 1 of 3: L-arabinose isomerase, gene araA (KPK_4681), UniProt B5Y1Y1, EC 5.3.1.4
  beta-L-arabinopyranose = L-ribulose [RHEA:14821]
  Cofactors: Mn(2+)
  Function: Catalyzes the conversion of L-arabinose to L-ribulose.
  Evidence for the pathway: by sequence model
Step 2 of 3: Ribulokinase, gene araB (KPK_4680), UniProt B5Y1Y0, EC 2.7.1.16
  D-ribulose + ATP = D-ribulose 5-phosphate + ADP + H(+) [RHEA:17601]
  L-ribulose + ATP = L-ribulose 5-phosphate + ADP + H(+) [RHEA:22072]
  Evidence for the pathway: by sequence model
